Automatic matches of the figure's words to Homo sapiens gene names (unchecked): PRMT6, CDK2, SMAD4, SMAD2, SMAD3, TRAF6, EGF, EGFR, PCNA, BAX, CDH1, CDH2, C3, ATM, MT-CO2, ABCB1

Caption: Schematic of the main anticancer molecular mechanisms of Ganoderma polysaccharides. Ganoderma polysaccharides retard cell cycle progression by targeting the PRMT6/p21/CDK2 signaling pathway. Ganoderma polysaccharides inhibit cancer cell proliferation by suppressing the TGF-β/SMAD2 signaling cascade or downregulating PCNA and Ki67. Ganoderma polysaccharides exert pro-apoptotic actions through modulation of several signal transduction cascades, including the JNK, p38 and JAK/STAT5 signaling pathways. Moreover, they can aggrandize cellular apoptotic response by altering the expression of apoptosis-relevant proteins, such as Bax, Bcl-2, caspase-9, caspase-3 and PARP. Ganoderma polysaccharides impede the EMT program in cancer cells by inactivating the ERK signaling pathway. Intriguingly, Ganoderma polysaccharides interfere with the DNA damage repair response via restricting the activities of DNA-PK and ATM through suppression of the upstream PI3K/Akt signaling cascade. Ganoderma polysaccharides increase the expression of Beclin-1 and LC3 to initiate early autophagic flux, which subsequently facilitates cancer cell apoptosis. In addition, Ganoderma polysaccharides augment the pro-apoptotic effect of chemotherapeutic drugs and lower the expression of the drug efflux pump ABCB1, which reinforce the anticancer efficacy of chemotherapeutic drugs. PRMT6, protein arginine methyltransferase 6; CDK2, cyclin-dependent kinase 2; TGF-β, transforming growth factor-β; TGFβR, transforming growth factor-β receptor; SMAD, small mother against decapentaplegic protein; PCNA, proliferating cell nuclear antigen; TAK1, transforming growth factor-β-activated kinase 1; TAB, TAK1-binding protein; TRAF6, tumor necrosis factor receptor-associated factor 6; MKK, mitogen-activated protein kinase; JNK, c-Jun N-terminal kinase; EGF, epidermal growth factor; EGFR, epidermal growth factor receptor; RAS, rat sarcoma virus; RAF, rapidly accelerated fibrosarcoma; MEK, mitogen-activated protein/extracellular signal-regulated kinase; ERK, extracellular signal-regulated kinase; JAK, Janus kinase; RTK, receptor tyrosine kinase; STAT5, signal transducer and activator of transcription 5; PI3K, phosphatidylinositol 3-kinase; PIP3, phosphatidylinositol 3,4,5-triphosphate; Akt, protein kinase B; Bcl-xL, B-cell lymphoma-extra large; DNA-PK, DNA-dependent protein kinase; ATM, ataxia-telangiectasia mutated; Bcl-2, B-cell lymphoma-2; Bax, Bcl-2-associated X protein; LC3, microtubule-associated protein light chain 3; COX-2, cyclooxygenase-2; cleaved PARP, cleaved poly (ADP-ribose) polymerase; ABCB1, adenosine triphosphate (ATP)-binding cassette subfamily B member 1.
Paper: Research Progress on the Anticancer Activities and Mechanisms of Polysaccharides From Ganoderma . Man Wang, et al. Front Pharmacol. 2022;13:891171. PMC9294232, F1
Pathway figure: Research Progress on the Anticancer Activities and Mechanisms of Polysaccharides From Ganoderma
